# References for The Pock Size-determining Protein (PSDP) Family (TC 9.B.106)

Das, S. and E. Knust. (2017). Stardust, the Janus-faced partner of Crumbs. J. Cell Biol. 216: 1219-1221.
Kataoka, M., T. Seki, and T. Yoshida. (1991). Five genes involved in self-transmission of pSN22, a Streptomyces plasmid. J. Bacteriol. 173: 4220-4228.
Kataoka, M., T. Seki, and T. Yoshida. (1991). Regulation and function of the Streptomyces plasmid pSN22 genes involved in pock formation and inviability. J. Bacteriol. 173: 7975-7981.
Kataoka, M., Y.M. Kiyose, Y. Michisuji, T. Horiguchi, T. Seki, and T. Yoshida. (1994). Complete nucleotide sequence of the Streptomyces nigrifaciens plasmid, pSN22: genetic organization and correlation with genetic properties. Plasmid 32: 55-69.
Lin, H., W. Du, Y. Yang, K.S. Schumaker, and Y. Guo. (2014). A calcium-independent activation of the Arabidopsis SOS2-like protein kinase24 by its interacting SOS3-like calcium binding protein1. Plant Physiol. 164: 2197-2206.
Mendes, M.V., J.F. Aparicio, and J.F. Martín. (2000). Complete nucleotide sequence and characterization of pSNA1 from pimaricin-producing Streptomyces natalensis that replicates by a rolling circle mechanism. Plasmid 43: 159-165.